ZnuR regulon
Thermotoga petrophila RKU-1, RegPrecise 3

Biological process: Zinc homeostasis
Regulator family: OmpR
Regulator locus tag: Tpet_0798
Regulog: ZnuR - Thermotogales
Regulator type: Transcription factor
Regulation mode: activator
Size: 6 genes in 1 operons
Method: comparative genomics reconstruction; positions are relative to the first gene's start codon

Regulated operons:
- zur-znuA-znuC-znuB-znuR-znuS. Site: TATACCATAATACGGTATA at -143 (score 6.9). Genes: zur (Tpet_0802): Zinc uptake transcriptional regulator, Fur family; znuA (Tpet_0801): Zinc uptake ABC transport system, zinc-binding protein; znuC (Tpet_0800): Zinc uptake ABC transport system, ATP-binding protein; znuB (Tpet_0799): Zinc uptake ABC transport system, permease protein; znuR (Tpet_0798): predicted zinc uptake two-component system response regulator, OmpR family; znuS (Tpet_0797): predicted zinc uptake two-component system histidine kinase.
